Complex: Ste12/Dig1/Dig2 transcription regulation complex
Organism: Saccharomyces cerevisiae S288C
Complex Portal accession: CPX-575

Translational repressor complex which binds to the pheromone response elements (PREs; TGAAACR) in mating gene promoters. Upon pheromone stimulation, Fus3 MAPK (P16892) phosphorylates members of the Ste12 complex leading to dissociation and/or conformational change of the complex and to relief of Ste12 repression.

Gene Ontology: RNA polymerase II regulatory region sequence-specific DNA binding (GO:0000977); Ste12p-Dig1p-Dig2p complex (GO:1990526); negative regulation of mating-type specific transcription, DNA-templated (GO:0045894)

Components:
1. STE12 (Protein STE12, UniProt P13574)
2. DIG1 (Down-regulator of invasive growth 1, UniProt Q03063)
3. DIG2 (Down-regulator of invasive growth 2, UniProt Q03373)

Evidence: physical interaction evidence used in manual assertion (ECO:0000353); intact:EBI-12498149